2',3-dimethyl-4-aminobiphenyl
Rattus norvegicus, Comparative Toxicogenomics Database, MeSH C001042

2',3-dimethyl-4-aminobiphenyl results in increased expression of protein:
- Hmgb2, Mki67 (PMID 29877212)
- Ccnd1 (PMID 16000596)
- Pcna (PMID 11971643)

2',3-dimethyl-4-aminobiphenyl results in increased expression of mRNA:
- Gja1, Gjb2 (PMID 7955049)

2',3-dimethyl-4-aminobiphenyl results in increased mutagenesis of gene:
- Kras (PMID 7766307)

Interactions in context:
- Silymarin inhibits the reaction [2',3-dimethyl-4-aminobiphenyl results in increased expression of CCND1 protein] (PMID 16000596)
- CYP4B1 protein results in increased metabolism of 2',3-dimethyl-4-aminobiphenyl (PMID 9310344)
- NAT2 gene polymorphism affects the susceptibility to 2',3-dimethyl-4-aminobiphenyl (PMID 9356307)
- Silymarin inhibits the reaction [2',3-dimethyl-4-aminobiphenyl results in increased expression of PCNA protein] (PMID 16000596)
